Reactions and enzymes of one metabolic pathway
1. UDPglucose + kaempferol = UDP + kaempferol 3-O-glucoside
   enzyme: anthocyanidin 3-O-glucosyltransferase (EC 2.4.1.115); flavanone 7-O-beta-glucosyltransferase (EC 2.4.1.185) [Homo sapiens UGT3A2; Mus musculus Ugt3a2]; flavonol 7-O-beta-glucosyltransferase (EC 2.4.1.237) [Arabidopsis thaliana UGT71C1, UGT71C4, UGT73B2, UGT74F1, UGT76E12, UGT89B1]; phlorizin synthase (EC 2.4.1.357); flavonol 3-O-glucosyltransferase (EC 2.4.1.91) [Arabidopsis thaliana UGT71B1, UGT71C1, UGT71C4, UGT71D1, UGT73B3, UGT73B4, UGT73B5, UGT78D2, UGT76E12, UGT89B1]
   note: flavonol 3-O-glucosyltransferase; natural substrates
   ids: KEGG R06611; MetaCyc RXN1F-461; BRENDA BS323091
2. UDP-glucose + kaempferol 3-O-glucoside = UDP + kaempferol 3-O-beta-D-glucosyl-(1->6)-beta-D-glucoside
   enzyme:  (EC 2.4.1); flavonol-3-O-glucoside glucosyltransferase (1-6 bonding) (EC 2.4.1.B78)
   note: natural substrates
   ids: MetaCyc RXN-13830; BRENDA BS456909
Gene names in square brackets are Swiss-Prot proteins with that EC number.

Pathway: kaempferol gentiobioside biosynthesis (MetaCyc pathway; reactions matched in BKMS-react)